SadC (sadC, PA4332)

Organism: Pseudomonas aeruginosa PAO1
Location: Cytoplasmic Membrane
General function: single-species biofilm formation, bacterial-type flagellum-dependent swarming motility, positive regulation of single-species biofilm formation
Specific function: diguanylate cyclase activity